Taz1p (UniProt N1NWI7) (part 33 of 35)

Organism: Saccharomyces cerevisiae S288C

Metabolites:
CL(14:1(9Z)/14:1(9Z)/15:0/27:0); CL(14:1(9Z)/14:1(9Z)/15:0/27:1(11Z)); CL(14:1(9Z)/14:1(9Z)/15:0/27:1(9Z)); CL(14:1(9Z)/14:1(9Z)/15:0/29:0); CL(14:1(9Z)/14:1(9Z)/15:1(11Z)/23:1(11Z)); CL(14:1(9Z)/14:1(9Z)/15:1(11Z)/23:1(9Z)); CL(14:1(9Z)/14:1(9Z)/15:1(11Z)/25:0); CL(14:1(9Z)/14:1(9Z)/15:1(11Z)/25:1(11Z)); CL(14:1(9Z)/14:1(9Z)/15:1(11Z)/25:1(9Z)); CL(14:1(9Z)/14:1(9Z)/15:1(11Z)/27:0); CL(14:1(9Z)/14:1(9Z)/15:1(11Z)/27:1(11Z)); CL(14:1(9Z)/14:1(9Z)/15:1(11Z)/27:1(9Z)); CL(14:1(9Z)/14:1(9Z)/15:1(11Z)/29:0); CL(14:1(9Z)/14:1(9Z)/15:1(9Z)/23:1(11Z)); CL(14:1(9Z)/14:1(9Z)/15:1(9Z)/23:1(9Z)); CL(14:1(9Z)/14:1(9Z)/15:1(9Z)/25:0); CL(14:1(9Z)/14:1(9Z)/15:1(9Z)/25:1(11Z)); CL(14:1(9Z)/14:1(9Z)/15:1(9Z)/25:1(9Z)); CL(14:1(9Z)/14:1(9Z)/15:1(9Z)/27:0); CL(14:1(9Z)/14:1(9Z)/15:1(9Z)/27:1(11Z)); CL(14:1(9Z)/14:1(9Z)/15:1(9Z)/27:1(9Z)); CL(14:1(9Z)/14:1(9Z)/15:1(9Z)/29:0); CL(14:1(9Z)/14:1(9Z)/16:0/16:1(11Z)); CL(14:1(9Z)/14:1(9Z)/16:0/16:1(9Z)); CL(14:1(9Z)/14:1(9Z)/16:0/18:0); CL(14:1(9Z)/14:1(9Z)/16:0/18:1(11Z)); CL(14:1(9Z)/14:1(9Z)/16:0/18:1(9Z)); CL(14:1(9Z)/14:1(9Z)/16:0/20:0); CL(14:1(9Z)/14:1(9Z)/16:0/20:1(11Z)); CL(14:1(9Z)/14:1(9Z)/16:0/20:1(13Z)); CL(14:1(9Z)/14:1(9Z)/16:0/22:0); CL(14:1(9Z)/14:1(9Z)/16:0/22:1(11Z)); CL(14:1(9Z)/14:1(9Z)/16:0/22:1(9Z)); CL(14:1(9Z)/14:1(9Z)/16:0/24:0); CL(14:1(9Z)/14:1(9Z)/16:0/24:1(11Z)); CL(14:1(9Z)/14:1(9Z)/16:0/24:1(9Z)); CL(14:1(9Z)/14:1(9Z)/16:0/26:0); CL(14:1(9Z)/14:1(9Z)/16:0/26:1(11Z)); CL(14:1(9Z)/14:1(9Z)/16:0/26:1(9Z)); CL(14:1(9Z)/14:1(9Z)/16:0/28:0); CL(14:1(9Z)/14:1(9Z)/16:0/28:1(11Z)); CL(14:1(9Z)/14:1(9Z)/16:0/28:1(9Z)); CL(14:1(9Z)/14:1(9Z)/16:1(11Z)/18:0); CL(14:1(9Z)/14:1(9Z)/16:1(11Z)/18:1(11Z)); CL(14:1(9Z)/14:1(9Z)/16:1(11Z)/18:1(9Z)); CL(14:1(9Z)/14:1(9Z)/16:1(11Z)/20:0); CL(14:1(9Z)/14:1(9Z)/16:1(11Z)/20:1(11Z)); CL(14:1(9Z)/14:1(9Z)/16:1(11Z)/20:1(13Z)); CL(14:1(9Z)/14:1(9Z)/16:1(11Z)/22:0); CL(14:1(9Z)/14:1(9Z)/16:1(11Z)/22:1(11Z)); CL(14:1(9Z)/14:1(9Z)/16:1(11Z)/22:1(9Z)); CL(14:1(9Z)/14:1(9Z)/16:1(11Z)/24:0); CL(14:1(9Z)/14:1(9Z)/16:1(11Z)/24:1(11Z)); CL(14:1(9Z)/14:1(9Z)/16:1(11Z)/24:1(9Z)); CL(14:1(9Z)/14:1(9Z)/16:1(11Z)/26:0); CL(14:1(9Z)/14:1(9Z)/16:1(11Z)/26:1(11Z)); CL(14:1(9Z)/14:1(9Z)/16:1(11Z)/26:1(9Z)); CL(14:1(9Z)/14:1(9Z)/16:1(11Z)/28:0); CL(14:1(9Z)/14:1(9Z)/16:1(11Z)/28:1(11Z)); CL(14:1(9Z)/14:1(9Z)/16:1(11Z)/28:1(9Z)); CL(14:1(9Z)/14:1(9Z)/16:1(9Z)/18:0); CL(14:1(9Z)/14:1(9Z)/16:1(9Z)/18:1(11Z)); CL(14:1(9Z)/14:1(9Z)/16:1(9Z)/18:1(9Z)); CL(14:1(9Z)/14:1(9Z)/16:1(9Z)/20:0); CL(14:1(9Z)/14:1(9Z)/16:1(9Z)/20:1(11Z)); CL(14:1(9Z)/14:1(9Z)/16:1(9Z)/20:1(13Z)); CL(14:1(9Z)/14:1(9Z)/16:1(9Z)/22:0); CL(14:1(9Z)/14:1(9Z)/16:1(9Z)/22:1(11Z)); CL(14:1(9Z)/14:1(9Z)/16:1(9Z)/22:1(9Z)); CL(14:1(9Z)/14:1(9Z)/16:1(9Z)/24:0); CL(14:1(9Z)/14:1(9Z)/16:1(9Z)/24:1(11Z)); CL(14:1(9Z)/14:1(9Z)/16:1(9Z)/24:1(9Z)); CL(14:1(9Z)/14:1(9Z)/16:1(9Z)/26:0); CL(14:1(9Z)/14:1(9Z)/16:1(9Z)/26:1(11Z)); CL(14:1(9Z)/14:1(9Z)/16:1(9Z)/26:1(9Z)); CL(14:1(9Z)/14:1(9Z)/16:1(9Z)/28:0); CL(14:1(9Z)/14:1(9Z)/16:1(9Z)/28:1(11Z)); CL(14:1(9Z)/14:1(9Z)/16:1(9Z)/28:1(9Z)); CL(14:1(9Z)/14:1(9Z)/18:0/18:1(11Z)); CL(14:1(9Z)/14:1(9Z)/18:0/18:1(9Z)); CL(14:1(9Z)/14:1(9Z)/18:0/20:0); CL(14:1(9Z)/14:1(9Z)/18:0/20:1(11Z)); CL(14:1(9Z)/14:1(9Z)/18:0/20:1(13Z)); CL(14:1(9Z)/14:1(9Z)/18:0/22:0); CL(14:1(9Z)/14:1(9Z)/18:0/22:1(11Z)); CL(14:1(9Z)/14:1(9Z)/18:0/22:1(9Z)); CL(14:1(9Z)/14:1(9Z)/18:0/24:0); CL(14:1(9Z)/14:1(9Z)/18:0/24:1(11Z)); CL(14:1(9Z)/14:1(9Z)/18:0/24:1(9Z)); CL(14:1(9Z)/14:1(9Z)/18:0/26:0); CL(14:1(9Z)/14:1(9Z)/18:0/26:1(11Z)); CL(14:1(9Z)/14:1(9Z)/18:0/26:1(9Z)); CL(14:1(9Z)/14:1(9Z)/18:1(11Z)/20:0); CL(14:1(9Z)/14:1(9Z)/18:1(11Z)/20:1(11Z)); CL(14:1(9Z)/14:1(9Z)/18:1(11Z)/20:1(13Z)); CL(14:1(9Z)/14:1(9Z)/18:1(11Z)/22:0); CL(14:1(9Z)/14:1(9Z)/18:1(11Z)/22:1(11Z)); CL(14:1(9Z)/14:1(9Z)/18:1(11Z)/22:1(9Z)); CL(14:1(9Z)/14:1(9Z)/18:1(11Z)/24:0); CL(14:1(9Z)/14:1(9Z)/18:1(11Z)/24:1(11Z)); CL(14:1(9Z)/14:1(9Z)/18:1(11Z)/24:1(9Z)); CL(14:1(9Z)/14:1(9Z)/18:1(11Z)/26:0); CL(14:1(9Z)/14:1(9Z)/18:1(11Z)/26:1(11Z)); CL(14:1(9Z)/14:1(9Z)/18:1(11Z)/26:1(9Z)); CL(14:1(9Z)/14:1(9Z)/18:1(9Z)/20:0); CL(14:1(9Z)/14:1(9Z)/18:1(9Z)/20:1(11Z)); CL(14:1(9Z)/14:1(9Z)/18:1(9Z)/20:1(13Z)); CL(14:1(9Z)/14:1(9Z)/18:1(9Z)/22:0); CL(14:1(9Z)/14:1(9Z)/18:1(9Z)/22:1(11Z)); CL(14:1(9Z)/14:1(9Z)/18:1(9Z)/22:1(9Z)); CL(14:1(9Z)/14:1(9Z)/18:1(9Z)/24:0); CL(14:1(9Z)/14:1(9Z)/18:1(9Z)/24:1(11Z)); CL(14:1(9Z)/14:1(9Z)/18:1(9Z)/24:1(9Z)); CL(14:1(9Z)/14:1(9Z)/18:1(9Z)/26:0); CL(14:1(9Z)/14:1(9Z)/18:1(9Z)/26:1(11Z)); CL(14:1(9Z)/14:1(9Z)/18:1(9Z)/26:1(9Z)); CL(14:1(9Z)/14:1(9Z)/20:0/20:1(11Z)); CL(14:1(9Z)/14:1(9Z)/20:0/20:1(13Z)); CL(14:1(9Z)/14:1(9Z)/20:0/22:0); CL(14:1(9Z)/14:1(9Z)/20:0/22:1(11Z)); CL(14:1(9Z)/14:1(9Z)/20:0/22:1(9Z)); CL(14:1(9Z)/14:1(9Z)/20:0/24:0); CL(14:1(9Z)/14:1(9Z)/20:0/24:1(11Z)); CL(14:1(9Z)/14:1(9Z)/20:0/24:1(9Z)); CL(14:1(9Z)/14:1(9Z)/20:1(11Z)/22:0); CL(14:1(9Z)/14:1(9Z)/20:1(11Z)/22:1(11Z)); CL(14:1(9Z)/14:1(9Z)/20:1(11Z)/22:1(9Z)); CL(14:1(9Z)/14:1(9Z)/20:1(11Z)/24:0); CL(14:1(9Z)/14:1(9Z)/20:1(11Z)/24:1(11Z)); CL(14:1(9Z)/14:1(9Z)/20:1(11Z)/24:1(9Z)); CL(14:1(9Z)/14:1(9Z)/20:1(13Z)/22:0); CL(14:1(9Z)/14:1(9Z)/20:1(13Z)/22:1(11Z)); CL(14:1(9Z)/14:1(9Z)/20:1(13Z)/22:1(9Z)); CL(14:1(9Z)/14:1(9Z)/20:1(13Z)/24:0); CL(14:1(9Z)/14:1(9Z)/20:1(13Z)/24:1(11Z)); CL(14:1(9Z)/14:1(9Z)/20:1(13Z)/24:1(9Z)); CL(14:1(9Z)/14:1(9Z)/22:0/22:1(11Z)); CL(14:1(9Z)/14:1(9Z)/22:0/22:1(9Z)); CL(14:1(9Z)/15:0/15:0/16:0); CL(14:1(9Z)/15:0/15:0/16:1(11Z)); CL(14:1(9Z)/15:0/15:0/16:1(9Z)); CL(14:1(9Z)/15:0/15:0/18:0); CL(14:1(9Z)/15:0/15:0/18:1(11Z)); CL(14:1(9Z)/15:0/15:0/18:1(9Z)); CL(14:1(9Z)/15:0/15:0/20:0); CL(14:1(9Z)/15:0/15:0/20:1(11Z)); CL(14:1(9Z)/15:0/15:0/20:1(13Z)); CL(14:1(9Z)/15:0/15:0/22:0); CL(14:1(9Z)/15:0/15:0/22:1(11Z)); CL(14:1(9Z)/15:0/15:0/22:1(9Z)); CL(14:1(9Z)/15:0/15:0/24:0); CL(14:1(9Z)/15:0/15:0/24:1(11Z)); CL(14:1(9Z)/15:0/15:0/24:1(9Z)); CL(14:1(9Z)/15:0/15:0/26:0); CL(14:1(9Z)/15:0/15:0/26:1(11Z)); CL(14:1(9Z)/15:0/15:0/26:1(9Z)); CL(14:1(9Z)/15:0/15:0/28:0); CL(14:1(9Z)/15:0/15:0/28:1(11Z)); CL(14:1(9Z)/15:0/15:0/28:1(9Z)); CL(14:1(9Z)/15:0/15:1(11Z)/16:0); CL(14:1(9Z)/15:0/15:1(11Z)/16:1(11Z)); CL(14:1(9Z)/15:0/15:1(11Z)/16:1(9Z)); CL(14:1(9Z)/15:0/15:1(11Z)/18:0); CL(14:1(9Z)/15:0/15:1(11Z)/18:1(11Z)); CL(14:1(9Z)/15:0/15:1(11Z)/18:1(9Z)); CL(14:1(9Z)/15:0/15:1(11Z)/20:0); CL(14:1(9Z)/15:0/15:1(11Z)/20:1(11Z)); CL(14:1(9Z)/15:0/15:1(11Z)/20:1(13Z)); CL(14:1(9Z)/15:0/15:1(11Z)/22:0); CL(14:1(9Z)/15:0/15:1(11Z)/22:1(11Z)); CL(14:1(9Z)/15:0/15:1(11Z)/22:1(9Z)); CL(14:1(9Z)/15:0/15:1(11Z)/24:0); CL(14:1(9Z)/15:0/15:1(11Z)/24:1(11Z)); CL(14:1(9Z)/15:0/15:1(11Z)/24:1(9Z)); CL(14:1(9Z)/15:0/15:1(11Z)/26:0); CL(14:1(9Z)/15:0/15:1(11Z)/26:1(11Z)); CL(14:1(9Z)/15:0/15:1(11Z)/26:1(9Z)); CL(14:1(9Z)/15:0/15:1(11Z)/28:0); CL(14:1(9Z)/15:0/15:1(11Z)/28:1(11Z)); CL(14:1(9Z)/15:0/15:1(11Z)/28:1(9Z)); CL(14:1(9Z)/15:0/15:1(9Z)/16:0); CL(14:1(9Z)/15:0/15:1(9Z)/16:1(11Z)); CL(14:1(9Z)/15:0/15:1(9Z)/16:1(9Z)); CL(14:1(9Z)/15:0/15:1(9Z)/18:0); CL(14:1(9Z)/15:0/15:1(9Z)/18:1(11Z)); CL(14:1(9Z)/15:0/15:1(9Z)/18:1(9Z)); CL(14:1(9Z)/15:0/15:1(9Z)/20:0); CL(14:1(9Z)/15:0/15:1(9Z)/20:1(11Z)); CL(14:1(9Z)/15:0/15:1(9Z)/20:1(13Z)); CL(14:1(9Z)/15:0/15:1(9Z)/22:0); CL(14:1(9Z)/15:0/15:1(9Z)/22:1(11Z)); CL(14:1(9Z)/15:0/15:1(9Z)/22:1(9Z)); CL(14:1(9Z)/15:0/15:1(9Z)/24:0); CL(14:1(9Z)/15:0/15:1(9Z)/24:1(11Z)); CL(14:1(9Z)/15:0/15:1(9Z)/24:1(9Z)); CL(14:1(9Z)/15:0/15:1(9Z)/26:0); CL(14:1(9Z)/15:0/15:1(9Z)/26:1(11Z)); CL(14:1(9Z)/15:0/15:1(9Z)/26:1(9Z)); CL(14:1(9Z)/15:0/15:1(9Z)/28:0); CL(14:1(9Z)/15:0/15:1(9Z)/28:1(11Z)); CL(14:1(9Z)/15:0/15:1(9Z)/28:1(9Z)); CL(14:1(9Z)/15:0/16:0/23:1(11Z)); CL(14:1(9Z)/15:0/16:0/23:1(9Z)); CL(14:1(9Z)/15:0/16:0/25:0); CL(14:1(9Z)/15:0/16:0/25:1(11Z)); CL(14:1(9Z)/15:0/16:0/25:1(9Z)); CL(14:1(9Z)/15:0/16:0/27:0); CL(14:1(9Z)/15:0/16:0/27:1(11Z)); CL(14:1(9Z)/15:0/16:0/27:1(9Z)); CL(14:1(9Z)/15:0/16:1(11Z)/23:1(11Z)); CL(14:1(9Z)/15:0/16:1(11Z)/23:1(9Z)); CL(14:1(9Z)/15:0/16:1(11Z)/25:0); CL(14:1(9Z)/15:0/16:1(11Z)/25:1(11Z)); CL(14:1(9Z)/15:0/16:1(11Z)/25:1(9Z)); CL(14:1(9Z)/15:0/16:1(11Z)/27:0); CL(14:1(9Z)/15:0/16:1(11Z)/27:1(11Z)); CL(14:1(9Z)/15:0/16:1(11Z)/27:1(9Z)); CL(14:1(9Z)/15:0/16:1(9Z)/23:1(11Z)); CL(14:1(9Z)/15:0/16:1(9Z)/23:1(9Z)); CL(14:1(9Z)/15:0/16:1(9Z)/25:0); CL(14:1(9Z)/15:0/16:1(9Z)/25:1(11Z)); CL(14:1(9Z)/15:0/16:1(9Z)/25:1(9Z)); CL(14:1(9Z)/15:0/16:1(9Z)/27:0); CL(14:1(9Z)/15:0/16:1(9Z)/27:1(11Z)); CL(14:1(9Z)/15:0/16:1(9Z)/27:1(9Z)); CL(14:1(9Z)/15:0/18:0/23:1(11Z)); CL(14:1(9Z)/15:0/18:0/23:1(9Z)); CL(14:1(9Z)/15:0/18:0/25:0); CL(14:1(9Z)/15:0/18:0/25:1(11Z)); CL(14:1(9Z)/15:0/18:0/25:1(9Z)); CL(14:1(9Z)/15:0/18:1(11Z)/23:1(11Z)); CL(14:1(9Z)/15:0/18:1(11Z)/23:1(9Z)); CL(14:1(9Z)/15:0/18:1(11Z)/25:0); CL(14:1(9Z)/15:0/18:1(11Z)/25:1(11Z)); CL(14:1(9Z)/15:0/18:1(11Z)/25:1(9Z)); CL(14:1(9Z)/15:0/18:1(9Z)/23:1(11Z)); CL(14:1(9Z)/15:0/18:1(9Z)/23:1(9Z)); CL(14:1(9Z)/15:0/18:1(9Z)/25:0); CL(14:1(9Z)/15:0/18:1(9Z)/25:1(11Z)); CL(14:1(9Z)/15:0/18:1(9Z)/25:1(9Z)); CL(14:1(9Z)/15:0/20:0/23:1(11Z)); CL(14:1(9Z)/15:0/20:0/23:1(9Z)); CL(14:1(9Z)/15:0/20:1(11Z)/23:1(11Z)); CL(14:1(9Z)/15:0/20:1(11Z)/23:1(9Z)); CL(14:1(9Z)/15:0/20:1(13Z)/23:1(11Z)); CL(14:1(9Z)/15:0/20:1(13Z)/23:1(9Z)); CL(14:1(9Z)/15:1(11Z)/15:1(11Z)/16:0); CL(14:1(9Z)/15:1(11Z)/15:1(11Z)/16:1(11Z)); CL(14:1(9Z)/15:1(11Z)/15:1(11Z)/16:1(9Z)); CL(14:1(9Z)/15:1(11Z)/15:1(11Z)/18:0); CL(14:1(9Z)/15:1(11Z)/15:1(11Z)/18:1(11Z)); CL(14:1(9Z)/15:1(11Z)/15:1(11Z)/18:1(9Z)); CL(14:1(9Z)/15:1(11Z)/15:1(11Z)/20:0); CL(14:1(9Z)/15:1(11Z)/15:1(11Z)/20:1(11Z)); CL(14:1(9Z)/15:1(11Z)/15:1(11Z)/20:1(13Z)); CL(14:1(9Z)/15:1(11Z)/15:1(11Z)/22:0); CL(14:1(9Z)/15:1(11Z)/15:1(11Z)/22:1(11Z)); CL(14:1(9Z)/15:1(11Z)/15:1(11Z)/22:1(9Z)); CL(14:1(9Z)/15:1(11Z)/15:1(11Z)/24:0); CL(14:1(9Z)/15:1(11Z)/15:1(11Z)/24:1(11Z)); CL(14:1(9Z)/15:1(11Z)/15:1(11Z)/24:1(9Z)); CL(14:1(9Z)/15:1(11Z)/15:1(11Z)/26:0); CL(14:1(9Z)/15:1(11Z)/15:1(11Z)/26:1(11Z)); CL(14:1(9Z)/15:1(11Z)/15:1(11Z)/26:1(9Z)); CL(14:1(9Z)/15:1(11Z)/15:1(11Z)/28:0); CL(14:1(9Z)/15:1(11Z)/15:1(11Z)/28:1(11Z)); CL(14:1(9Z)/15:1(11Z)/15:1(11Z)/28:1(9Z)); CL(14:1(9Z)/15:1(11Z)/15:1(9Z)/16:0); CL(14:1(9Z)/15:1(11Z)/15:1(9Z)/16:1(11Z)); CL(14:1(9Z)/15:1(11Z)/15:1(9Z)/16:1(9Z)); CL(14:1(9Z)/15:1(11Z)/15:1(9Z)/18:0); CL(14:1(9Z)/15:1(11Z)/15:1(9Z)/18:1(11Z)); CL(14:1(9Z)/15:1(11Z)/15:1(9Z)/18:1(9Z)); CL(14:1(9Z)/15:1(11Z)/15:1(9Z)/20:0); CL(14:1(9Z)/15:1(11Z)/15:1(9Z)/20:1(11Z)); CL(14:1(9Z)/15:1(11Z)/15:1(9Z)/20:1(13Z)); CL(14:1(9Z)/15:1(11Z)/15:1(9Z)/22:0); CL(14:1(9Z)/15:1(11Z)/15:1(9Z)/22:1(11Z)); CL(14:1(9Z)/15:1(11Z)/15:1(9Z)/22:1(9Z)); CL(14:1(9Z)/15:1(11Z)/15:1(9Z)/24:0); CL(14:1(9Z)/15:1(11Z)/15:1(9Z)/24:1(11Z)); CL(14:1(9Z)/15:1(11Z)/15:1(9Z)/24:1(9Z)); CL(14:1(9Z)/15:1(11Z)/15:1(9Z)/26:0); CL(14:1(9Z)/15:1(11Z)/15:1(9Z)/26:1(11Z)); CL(14:1(9Z)/15:1(11Z)/15:1(9Z)/26:1(9Z)); CL(14:1(9Z)/15:1(11Z)/15:1(9Z)/28:0); CL(14:1(9Z)/15:1(11Z)/15:1(9Z)/28:1(11Z)); CL(14:1(9Z)/15:1(11Z)/15:1(9Z)/28:1(9Z)); CL(14:1(9Z)/15:1(11Z)/16:0/23:1(11Z)); CL(14:1(9Z)/15:1(11Z)/16:0/23:1(9Z)); CL(14:1(9Z)/15:1(11Z)/16:0/25:0); CL(14:1(9Z)/15:1(11Z)/16:0/25:1(11Z)); CL(14:1(9Z)/15:1(11Z)/16:0/25:1(9Z)); CL(14:1(9Z)/15:1(11Z)/16:0/27:0); CL(14:1(9Z)/15:1(11Z)/16:0/27:1(11Z)); CL(14:1(9Z)/15:1(11Z)/16:0/27:1(9Z)); CL(14:1(9Z)/15:1(11Z)/16:1(11Z)/23:1(11Z)); CL(14:1(9Z)/15:1(11Z)/16:1(11Z)/23:1(9Z)); CL(14:1(9Z)/15:1(11Z)/16:1(11Z)/25:0); CL(14:1(9Z)/15:1(11Z)/16:1(11Z)/25:1(11Z)); CL(14:1(9Z)/15:1(11Z)/16:1(11Z)/25:1(9Z)); CL(14:1(9Z)/15:1(11Z)/16:1(11Z)/27:0); CL(14:1(9Z)/15:1(11Z)/16:1(11Z)/27:1(11Z)); CL(14:1(9Z)/15:1(11Z)/16:1(11Z)/27:1(9Z)); CL(14:1(9Z)/15:1(11Z)/16:1(9Z)/23:1(11Z)); CL(14:1(9Z)/15:1(11Z)/16:1(9Z)/23:1(9Z)); CL(14:1(9Z)/15:1(11Z)/16:1(9Z)/25:0); CL(14:1(9Z)/15:1(11Z)/16:1(9Z)/25:1(11Z)); CL(14:1(9Z)/15:1(11Z)/16:1(9Z)/25:1(9Z)); CL(14:1(9Z)/15:1(11Z)/16:1(9Z)/27:0); CL(14:1(9Z)/15:1(11Z)/16:1(9Z)/27:1(11Z)); CL(14:1(9Z)/15:1(11Z)/16:1(9Z)/27:1(9Z)); CL(14:1(9Z)/15:1(11Z)/18:0/23:1(11Z)); CL(14:1(9Z)/15:1(11Z)/18:0/23:1(9Z)); CL(14:1(9Z)/15:1(11Z)/18:0/25:0); CL(14:1(9Z)/15:1(11Z)/18:0/25:1(11Z)); CL(14:1(9Z)/15:1(11Z)/18:0/25:1(9Z)); CL(14:1(9Z)/15:1(11Z)/18:1(11Z)/23:1(11Z)); CL(14:1(9Z)/15:1(11Z)/18:1(11Z)/23:1(9Z)); CL(14:1(9Z)/15:1(11Z)/18:1(11Z)/25:0); CL(14:1(9Z)/15:1(11Z)/18:1(11Z)/25:1(11Z)); CL(14:1(9Z)/15:1(11Z)/18:1(11Z)/25:1(9Z)); CL(14:1(9Z)/15:1(11Z)/18:1(9Z)/23:1(11Z)); CL(14:1(9Z)/15:1(11Z)/18:1(9Z)/23:1(9Z)); CL(14:1(9Z)/15:1(11Z)/18:1(9Z)/25:0); CL(14:1(9Z)/15:1(11Z)/18:1(9Z)/25:1(11Z)); CL(14:1(9Z)/15:1(11Z)/18:1(9Z)/25:1(9Z)); CL(14:1(9Z)/15:1(11Z)/20:0/23:1(11Z)); CL(14:1(9Z)/15:1(11Z)/20:0/23:1(9Z)); CL(14:1(9Z)/15:1(11Z)/20:1(11Z)/23:1(11Z)); CL(14:1(9Z)/15:1(11Z)/20:1(11Z)/23:1(9Z)); CL(14:1(9Z)/15:1(11Z)/20:1(13Z)/23:1(11Z)); CL(14:1(9Z)/15:1(11Z)/20:1(13Z)/23:1(9Z)); CL(14:1(9Z)/15:1(9Z)/15:1(11Z)/16:0); CL(14:1(9Z)/15:1(9Z)/15:1(11Z)/16:1(11Z)); CL(14:1(9Z)/15:1(9Z)/15:1(11Z)/16:1(9Z)); CL(14:1(9Z)/15:1(9Z)/15:1(11Z)/18:0); CL(14:1(9Z)/15:1(9Z)/15:1(11Z)/18:1(11Z)); CL(14:1(9Z)/15:1(9Z)/15:1(11Z)/18:1(9Z)); CL(14:1(9Z)/15:1(9Z)/15:1(11Z)/20:0); CL(14:1(9Z)/15:1(9Z)/15:1(11Z)/20:1(11Z)); CL(14:1(9Z)/15:1(9Z)/15:1(11Z)/20:1(13Z)); CL(14:1(9Z)/15:1(9Z)/15:1(11Z)/22:0); CL(14:1(9Z)/15:1(9Z)/15:1(11Z)/22:1(11Z)); CL(14:1(9Z)/15:1(9Z)/15:1(11Z)/22:1(9Z)); CL(14:1(9Z)/15:1(9Z)/15:1(11Z)/24:0); CL(14:1(9Z)/15:1(9Z)/15:1(11Z)/24:1(11Z)); CL(14:1(9Z)/15:1(9Z)/15:1(11Z)/24:1(9Z)); CL(14:1(9Z)/15:1(9Z)/15:1(11Z)/26:0); CL(14:1(9Z)/15:1(9Z)/15:1(11Z)/26:1(11Z)); CL(14:1(9Z)/15:1(9Z)/15:1(11Z)/26:1(9Z)); CL(14:1(9Z)/15:1(9Z)/15:1(11Z)/28:0); CL(14:1(9Z)/15:1(9Z)/15:1(11Z)/28:1(11Z)); CL(14:1(9Z)/15:1(9Z)/15:1(11Z)/28:1(9Z)); CL(14:1(9Z)/15:1(9Z)/15:1(9Z)/16:0); CL(14:1(9Z)/15:1(9Z)/15:1(9Z)/16:1(11Z)); CL(14:1(9Z)/15:1(9Z)/15:1(9Z)/16:1(9Z)); CL(14:1(9Z)/15:1(9Z)/15:1(9Z)/18:0); CL(14:1(9Z)/15:1(9Z)/15:1(9Z)/18:1(11Z)); CL(14:1(9Z)/15:1(9Z)/15:1(9Z)/18:1(9Z)); CL(14:1(9Z)/15:1(9Z)/15:1(9Z)/20:0); CL(14:1(9Z)/15:1(9Z)/15:1(9Z)/20:1(11Z)); CL(14:1(9Z)/15:1(9Z)/15:1(9Z)/20:1(13Z)); CL(14:1(9Z)/15:1(9Z)/15:1(9Z)/22:0); CL(14:1(9Z)/15:1(9Z)/15:1(9Z)/22:1(11Z)); CL(14:1(9Z)/15:1(9Z)/15:1(9Z)/22:1(9Z)); CL(14:1(9Z)/15:1(9Z)/15:1(9Z)/24:0); CL(14:1(9Z)/15:1(9Z)/15:1(9Z)/24:1(11Z)); CL(14:1(9Z)/15:1(9Z)/15:1(9Z)/24:1(9Z)); CL(14:1(9Z)/15:1(9Z)/15:1(9Z)/26:0); CL(14:1(9Z)/15:1(9Z)/15:1(9Z)/26:1(11Z)); CL(14:1(9Z)/15:1(9Z)/15:1(9Z)/26:1(9Z)); CL(14:1(9Z)/15:1(9Z)/15:1(9Z)/28:0); CL(14:1(9Z)/15:1(9Z)/15:1(9Z)/28:1(11Z)); CL(14:1(9Z)/15:1(9Z)/15:1(9Z)/28:1(9Z)); CL(14:1(9Z)/15:1(9Z)/16:0/23:1(11Z)); CL(14:1(9Z)/15:1(9Z)/16:0/23:1(9Z)); CL(14:1(9Z)/15:1(9Z)/16:0/25:0); CL(14:1(9Z)/15:1(9Z)/16:0/25:1(11Z)); CL(14:1(9Z)/15:1(9Z)/16:0/25:1(9Z)); CL(14:1(9Z)/15:1(9Z)/16:0/27:0); CL(14:1(9Z)/15:1(9Z)/16:0/27:1(11Z)); CL(14:1(9Z)/15:1(9Z)/16:0/27:1(9Z)); CL(14:1(9Z)/15:1(9Z)/16:1(11Z)/23:1(11Z)); CL(14:1(9Z)/15:1(9Z)/16:1(11Z)/23:1(9Z)); CL(14:1(9Z)/15:1(9Z)/16:1(11Z)/25:0); CL(14:1(9Z)/15:1(9Z)/16:1(11Z)/25:1(11Z)); CL(14:1(9Z)/15:1(9Z)/16:1(11Z)/25:1(9Z)); CL(14:1(9Z)/15:1(9Z)/16:1(11Z)/27:0); CL(14:1(9Z)/15:1(9Z)/16:1(11Z)/27:1(11Z)); CL(14:1(9Z)/15:1(9Z)/16:1(11Z)/27:1(9Z)); CL(14:1(9Z)/15:1(9Z)/16:1(9Z)/23:1(11Z)); CL(14:1(9Z)/15:1(9Z)/16:1(9Z)/23:1(9Z)); CL(14:1(9Z)/15:1(9Z)/16:1(9Z)/25:0); CL(14:1(9Z)/15:1(9Z)/16:1(9Z)/25:1(11Z)); CL(14:1(9Z)/15:1(9Z)/16:1(9Z)/25:1(9Z)); CL(14:1(9Z)/15:1(9Z)/16:1(9Z)/27:0); CL(14:1(9Z)/15:1(9Z)/16:1(9Z)/27:1(11Z)); CL(14:1(9Z)/15:1(9Z)/16:1(9Z)/27:1(9Z)); CL(14:1(9Z)/15:1(9Z)/18:0/23:1(11Z)); CL(14:1(9Z)/15:1(9Z)/18:0/23:1(9Z)); CL(14:1(9Z)/15:1(9Z)/18:0/25:0); CL(14:1(9Z)/15:1(9Z)/18:0/25:1(11Z)); CL(14:1(9Z)/15:1(9Z)/18:0/25:1(9Z)); CL(14:1(9Z)/15:1(9Z)/18:1(11Z)/23:1(11Z)); CL(14:1(9Z)/15:1(9Z)/18:1(11Z)/23:1(9Z)); CL(14:1(9Z)/15:1(9Z)/18:1(11Z)/25:0); CL(14:1(9Z)/15:1(9Z)/18:1(11Z)/25:1(11Z)); CL(14:1(9Z)/15:1(9Z)/18:1(11Z)/25:1(9Z)); CL(14:1(9Z)/15:1(9Z)/18:1(9Z)/23:1(11Z)); CL(14:1(9Z)/15:1(9Z)/18:1(9Z)/23:1(9Z)); CL(14:1(9Z)/15:1(9Z)/18:1(9Z)/25:0); CL(14:1(9Z)/15:1(9Z)/18:1(9Z)/25:1(11Z)); CL(14:1(9Z)/15:1(9Z)/18:1(9Z)/25:1(9Z)); CL(14:1(9Z)/15:1(9Z)/20:0/23:1(11Z)); CL(14:1(9Z)/15:1(9Z)/20:0/23:1(9Z)); CL(14:1(9Z)/15:1(9Z)/20:1(11Z)/23:1(11Z)); CL(14:1(9Z)/15:1(9Z)/20:1(11Z)/23:1(9Z)); CL(14:1(9Z)/15:1(9Z)/20:1(13Z)/23:1(11Z)); CL(14:1(9Z)/15:1(9Z)/20:1(13Z)/23:1(9Z)); CL(14:1(9Z)/16:0/14:1(11Z)/16:0); CL(14:1(9Z)/16:0/14:1(9Z)/16:0); CL(14:1(9Z)/16:0/16:0/16:0); CL(14:1(9Z)/16:0/16:0/16:1(11Z)); CL(14:1(9Z)/16:0/16:0/16:1(9Z)); CL(14:1(9Z)/16:0/16:0/18:0); CL(14:1(9Z)/16:0/16:0/18:1(11Z)); CL(14:1(9Z)/16:0/16:0/18:1(9Z)); CL(14:1(9Z)/16:0/16:0/20:0); CL(14:1(9Z)/16:0/16:0/20:1(11Z)); CL(14:1(9Z)/16:0/16:0/20:1(13Z)); CL(14:1(9Z)/16:0/16:0/22:0); CL(14:1(9Z)/16:0/16:0/22:1(11Z)); CL(14:1(9Z)/16:0/16:0/22:1(9Z)); CL(14:1(9Z)/16:0/16:0/24:0); CL(14:1(9Z)/16:0/16:0/24:1(11Z)); CL(14:1(9Z)/16:0/16:0/24:1(9Z)); CL(14:1(9Z)/16:0/16:0/26:0); CL(14:1(9Z)/16:0/16:0/26:1(11Z)); CL(14:1(9Z)/16:0/16:0/26:1(9Z)); CL(14:1(9Z)/16:0/16:1(11Z)/16:1(11Z)); CL(14:1(9Z)/16:0/16:1(11Z)/16:1(9Z)); CL(14:1(9Z)/16:0/16:1(11Z)/18:0); CL(14:1(9Z)/16:0/16:1(11Z)/18:1(11Z)); CL(14:1(9Z)/16:0/16:1(11Z)/18:1(9Z)); CL(14:1(9Z)/16:0/16:1(11Z)/20:0); CL(14:1(9Z)/16:0/16:1(11Z)/20:1(11Z)); CL(14:1(9Z)/16:0/16:1(11Z)/20:1(13Z)); CL(14:1(9Z)/16:0/16:1(11Z)/22:0); CL(14:1(9Z)/16:0/16:1(11Z)/22:1(11Z)); CL(14:1(9Z)/16:0/16:1(11Z)/22:1(9Z)); CL(14:1(9Z)/16:0/16:1(11Z)/24:0); CL(14:1(9Z)/16:0/16:1(11Z)/24:1(11Z)); CL(14:1(9Z)/16:0/16:1(11Z)/24:1(9Z)); CL(14:1(9Z)/16:0/16:1(11Z)/26:0); CL(14:1(9Z)/16:0/16:1(11Z)/26:1(11Z)); CL(14:1(9Z)/16:0/16:1(11Z)/26:1(9Z)); CL(14:1(9Z)/16:0/16:1(9Z)/16:1(11Z)); CL(14:1(9Z)/16:0/16:1(9Z)/16:1(9Z)); CL(14:1(9Z)/16:0/16:1(9Z)/18:0); CL(14:1(9Z)/16:0/16:1(9Z)/18:1(11Z)); CL(14:1(9Z)/16:0/16:1(9Z)/18:1(9Z)); CL(14:1(9Z)/16:0/16:1(9Z)/20:0); CL(14:1(9Z)/16:0/16:1(9Z)/20:1(11Z)); CL(14:1(9Z)/16:0/16:1(9Z)/20:1(13Z)); CL(14:1(9Z)/16:0/16:1(9Z)/22:0); CL(14:1(9Z)/16:0/16:1(9Z)/22:1(11Z)); CL(14:1(9Z)/16:0/16:1(9Z)/22:1(9Z)); CL(14:1(9Z)/16:0/16:1(9Z)/24:0); CL(14:1(9Z)/16:0/16:1(9Z)/24:1(11Z)); CL(14:1(9Z)/16:0/16:1(9Z)/24:1(9Z)); CL(14:1(9Z)/16:0/16:1(9Z)/26:0); CL(14:1(9Z)/16:0/16:1(9Z)/26:1(11Z)); CL(14:1(9Z)/16:0/16:1(9Z)/26:1(9Z)); CL(14:1(9Z)/16:0/18:0/18:0); CL(14:1(9Z)/16:0/18:0/18:1(11Z)); CL(14:1(9Z)/16:0/18:0/18:1(9Z)); CL(14:1(9Z)/16:0/18:0/20:0); CL(14:1(9Z)/16:0/18:0/20:1(11Z)); CL(14:1(9Z)/16:0/18:0/20:1(13Z)); CL(14:1(9Z)/16:0/18:0/22:0); CL(14:1(9Z)/16:0/18:0/22:1(11Z)); CL(14:1(9Z)/16:0/18:0/22:1(9Z)); CL(14:1(9Z)/16:0/18:0/24:0); CL(14:1(9Z)/16:0/18:0/24:1(11Z)); CL(14:1(9Z)/16:0/18:0/24:1(9Z)); CL(14:1(9Z)/16:0/18:1(11Z)/18:1(11Z)); CL(14:1(9Z)/16:0/18:1(11Z)/18:1(9Z)); CL(14:1(9Z)/16:0/18:1(11Z)/20:0); CL(14:1(9Z)/16:0/18:1(11Z)/20:1(11Z)); CL(14:1(9Z)/16:0/18:1(11Z)/20:1(13Z)); CL(14:1(9Z)/16:0/18:1(11Z)/22:0); CL(14:1(9Z)/16:0/18:1(11Z)/22:1(11Z)); CL(14:1(9Z)/16:0/18:1(11Z)/22:1(9Z)); CL(14:1(9Z)/16:0/18:1(11Z)/24:0); CL(14:1(9Z)/16:0/18:1(11Z)/24:1(11Z)); CL(14:1(9Z)/16:0/18:1(11Z)/24:1(9Z)); CL(14:1(9Z)/16:0/18:1(9Z)/18:1(11Z)); CL(14:1(9Z)/16:0/18:1(9Z)/18:1(9Z)); CL(14:1(9Z)/16:0/18:1(9Z)/20:0); CL(14:1(9Z)/16:0/18:1(9Z)/20:1(11Z)); CL(14:1(9Z)/16:0/18:1(9Z)/20:1(13Z)); CL(14:1(9Z)/16:0/18:1(9Z)/22:0); CL(14:1(9Z)/16:0/18:1(9Z)/22:1(11Z)); CL(14:1(9Z)/16:0/18:1(9Z)/22:1(9Z)); CL(14:1(9Z)/16:0/18:1(9Z)/24:0); CL(14:1(9Z)/16:0/18:1(9Z)/24:1(11Z)); CL(14:1(9Z)/16:0/18:1(9Z)/24:1(9Z)); CL(14:1(9Z)/16:0/20:0/20:0); CL(14:1(9Z)/16:0/20:0/20:1(11Z)); CL(14:1(9Z)/16:0/20:0/20:1(13Z)); CL(14:1(9Z)/16:0/20:0/22:0); CL(14:1(9Z)/16:0/20:0/22:1(11Z)); CL(14:1(9Z)/16:0/20:0/22:1(9Z)); CL(14:1(9Z)/16:0/20:1(11Z)/20:1(11Z)); CL(14:1(9Z)/16:0/20:1(11Z)/20:1(13Z)); CL(14:1(9Z)/16:0/20:1(11Z)/22:0); CL(14:1(9Z)/16:0/20:1(11Z)/22:1(11Z)); CL(14:1(9Z)/16:0/20:1(11Z)/22:1(9Z)); CL(14:1(9Z)/16:0/20:1(13Z)/20:1(11Z)); CL(14:1(9Z)/16:0/20:1(13Z)/20:1(13Z)); CL(14:1(9Z)/16:0/20:1(13Z)/22:0); CL(14:1(9Z)/16:0/20:1(13Z)/22:1(11Z)); CL(14:1(9Z)/16:0/20:1(13Z)/22:1(9Z)); CL(14:1(9Z)/16:1(11Z)/14:1(11Z)/16:1(11Z)); CL(14:1(9Z)/16:1(11Z)/14:1(11Z)/16:1(9Z)); CL(14:1(9Z)/16:1(11Z)/14:1(9Z)/16:1(11Z)); CL(14:1(9Z)/16:1(11Z)/14:1(9Z)/16:1(9Z)); CL(14:1(9Z)/16:1(11Z)/16:1(11Z)/16:1(11Z)); CL(14:1(9Z)/16:1(11Z)/16:1(11Z)/16:1(9Z)); CL(14:1(9Z)/16:1(11Z)/16:1(11Z)/18:0); CL(14:1(9Z)/16:1(11Z)/16:1(11Z)/18:1(11Z)); CL(14:1(9Z)/16:1(11Z)/16:1(11Z)/18:1(9Z)); CL(14:1(9Z)/16:1(11Z)/16:1(11Z)/20:0); CL(14:1(9Z)/16:1(11Z)/16:1(11Z)/20:1(11Z)); CL(14:1(9Z)/16:1(11Z)/16:1(11Z)/20:1(13Z)); CL(14:1(9Z)/16:1(11Z)/16:1(11Z)/22:0); CL(14:1(9Z)/16:1(11Z)/16:1(11Z)/22:1(11Z)); CL(14:1(9Z)/16:1(11Z)/16:1(11Z)/22:1(9Z)); CL(14:1(9Z)/16:1(11Z)/16:1(11Z)/24:0); CL(14:1(9Z)/16:1(11Z)/16:1(11Z)/24:1(11Z)); CL(14:1(9Z)/16:1(11Z)/16:1(11Z)/24:1(9Z)); CL(14:1(9Z)/16:1(11Z)/16:1(11Z)/26:0); CL(14:1(9Z)/16:1(11Z)/16:1(11Z)/26:1(11Z)); CL(14:1(9Z)/16:1(11Z)/16:1(11Z)/26:1(9Z)); CL(14:1(9Z)/16:1(11Z)/16:1(9Z)/16:1(11Z)); CL(14:1(9Z)/16:1(11Z)/16:1(9Z)/16:1(9Z)); CL(14:1(9Z)/16:1(11Z)/16:1(9Z)/18:0); CL(14:1(9Z)/16:1(11Z)/16:1(9Z)/18:1(11Z)); CL(14:1(9Z)/16:1(11Z)/16:1(9Z)/18:1(9Z)); CL(14:1(9Z)/16:1(11Z)/16:1(9Z)/20:0); CL(14:1(9Z)/16:1(11Z)/16:1(9Z)/20:1(11Z)); CL(14:1(9Z)/16:1(11Z)/16:1(9Z)/20:1(13Z)); CL(14:1(9Z)/16:1(11Z)/16:1(9Z)/22:0); CL(14:1(9Z)/16:1(11Z)/16:1(9Z)/22:1(11Z)); CL(14:1(9Z)/16:1(11Z)/16:1(9Z)/22:1(9Z)); CL(14:1(9Z)/16:1(11Z)/16:1(9Z)/24:0); CL(14:1(9Z)/16:1(11Z)/16:1(9Z)/24:1(11Z)); CL(14:1(9Z)/16:1(11Z)/16:1(9Z)/24:1(9Z)); CL(14:1(9Z)/16:1(11Z)/16:1(9Z)/26:0); CL(14:1(9Z)/16:1(11Z)/16:1(9Z)/26:1(11Z)); CL(14:1(9Z)/16:1(11Z)/16:1(9Z)/26:1(9Z)); CL(14:1(9Z)/16:1(11Z)/18:0/18:0); CL(14:1(9Z)/16:1(11Z)/18:0/18:1(11Z)); CL(14:1(9Z)/16:1(11Z)/18:0/18:1(9Z)); CL(14:1(9Z)/16:1(11Z)/18:0/20:0); CL(14:1(9Z)/16:1(11Z)/18:0/20:1(11Z)); CL(14:1(9Z)/16:1(11Z)/18:0/20:1(13Z)); CL(14:1(9Z)/16:1(11Z)/18:0/22:0); CL(14:1(9Z)/16:1(11Z)/18:0/22:1(11Z)); CL(14:1(9Z)/16:1(11Z)/18:0/22:1(9Z)); CL(14:1(9Z)/16:1(11Z)/18:0/24:0); CL(14:1(9Z)/16:1(11Z)/18:0/24:1(11Z)); CL(14:1(9Z)/16:1(11Z)/18:0/24:1(9Z)); CL(14:1(9Z)/16:1(11Z)/18:1(11Z)/18:1(11Z)); CL(14:1(9Z)/16:1(11Z)/18:1(11Z)/18:1(9Z)); CL(14:1(9Z)/16:1(11Z)/18:1(11Z)/20:0); CL(14:1(9Z)/16:1(11Z)/18:1(11Z)/20:1(11Z)); CL(14:1(9Z)/16:1(11Z)/18:1(11Z)/20:1(13Z)); CL(14:1(9Z)/16:1(11Z)/18:1(11Z)/22:0); CL(14:1(9Z)/16:1(11Z)/18:1(11Z)/22:1(11Z)); CL(14:1(9Z)/16:1(11Z)/18:1(11Z)/22:1(9Z)); CL(14:1(9Z)/16:1(11Z)/18:1(11Z)/24:0); CL(14:1(9Z)/16:1(11Z)/18:1(11Z)/24:1(11Z)); CL(14:1(9Z)/16:1(11Z)/18:1(11Z)/24:1(9Z)); CL(14:1(9Z)/16:1(11Z)/18:1(9Z)/18:1(11Z)); CL(14:1(9Z)/16:1(11Z)/18:1(9Z)/18:1(9Z)); CL(14:1(9Z)/16:1(11Z)/18:1(9Z)/20:0); CL(14:1(9Z)/16:1(11Z)/18:1(9Z)/20:1(11Z)); CL(14:1(9Z)/16:1(11Z)/18:1(9Z)/20:1(13Z)); CL(14:1(9Z)/16:1(11Z)/18:1(9Z)/22:0); CL(14:1(9Z)/16:1(11Z)/18:1(9Z)/22:1(11Z)); CL(14:1(9Z)/16:1(11Z)/18:1(9Z)/22:1(9Z)); CL(14:1(9Z)/16:1(11Z)/18:1(9Z)/24:0); CL(14:1(9Z)/16:1(11Z)/18:1(9Z)/24:1(11Z)); CL(14:1(9Z)/16:1(11Z)/18:1(9Z)/24:1(9Z)); CL(14:1(9Z)/16:1(11Z)/20:0/20:0); CL(14:1(9Z)/16:1(11Z)/20:0/20:1(11Z)); CL(14:1(9Z)/16:1(11Z)/20:0/20:1(13Z)); CL(14:1(9Z)/16:1(11Z)/20:0/22:0)